Malonyl-CoA biosynthesis in Staphylococcus aureus (strain Mu3 / ATCC 700698)

Class: Lipid metabolism

Sub-pathway: malonyl-CoA from acetyl-CoA
Step 1 of 1: Acetyl-coenzyme A carboxylase carboxyl transferase subunit alpha, gene accA (SAHV_1686), UniProt A7X3C7, EC 2.1.3.15
  N(6)-carboxybiotinyl-L-lysyl-[protein] + acetyl-CoA = N(6)-biotinyl-L-lysyl-[protein] + malonyl-CoA [RHEA:54728]
  Location: Cytoplasm
  Function: Component of the acetyl coenzyme A carboxylase (ACC) complex. First, biotin carboxylase catalyzes the carboxylation of biotin on its carrier protein (BCCP) and then the CO(2) group is transferred by the carboxyltransferase to acetyl-CoA to form malonyl-CoA.
  Evidence for the pathway: by sequence model
Step 1 of 1: Acetyl-coenzyme A carboxylase carboxyl transferase subunit beta, gene accD (SAHV_1687), UniProt A7X3C8, EC 2.1.3.15
  N(6)-carboxybiotinyl-L-lysyl-[protein] + acetyl-CoA = N(6)-biotinyl-L-lysyl-[protein] + malonyl-CoA [RHEA:54728]
  Cofactors: Zn(2+)
  Location: Cytoplasm
  Function: Component of the acetyl coenzyme A carboxylase (ACC) complex. Biotin carboxylase (BC) catalyzes the carboxylation of biotin on its carrier protein (BCCP) and then the CO(2) group is transferred by the transcarboxylase to acetyl-CoA to form malonyl-CoA.
  Evidence for the pathway: by sequence model
